Pathway: AMP biosynthesis via de novo pathway
Organism: Buchnera aphidicola subsp. Acyrthosiphon pisum (strain APS) (Acyrthosiphon pisum symbiotic bacterium)

Class: Purine metabolism

Sub-pathway: AMP from IMP
Step 1 of 2: Adenylosuccinate synthetase, gene purA (BU566), UniProt P57629, EC 6.3.4.4
  IMP + L-aspartate + GTP = N(6)-(1,2-dicarboxyethyl)-AMP + GDP + phosphate + 2 H(+) [RHEA:15753]
  Cofactors: Mg(2+)
  Location: Cytoplasm
  Function: Plays an important role in the de novo pathway of purine nucleotide biosynthesis. Catalyzes the first committed step in the biosynthesis of AMP from IMP.
  Evidence for the pathway: by sequence model
Step 2 of 2: Adenylosuccinate lyase, gene purB (BU263), UniProt P57351, EC 4.3.2.2
  N(6)-(1,2-dicarboxyethyl)-AMP => fumarate + AMP [RHEA:16853]
  (2S)-2-[5-amino-1-(5-phospho-beta-D-ribosyl)imidazole-4-carboxamido]succinate => 5-amino-1-(5-phospho-beta-D-ribosyl)imidazole-4-carboxamide + fumarate [RHEA:23920]
  Function: Catalyzes two reactions in de novo purine nucleotide biosynthesis. Catalyzes the breakdown of 5-aminoimidazole- (N-succinylocarboxamide) ribotide (SAICAR or 2-[5-amino-1-(5-phospho-beta-D-ribosyl)imidazole-4-carboxamido]succinate) to 5-aminoimidazole-4-carboxamide ribotide (AICAR or 5-amino-1-(5-phospho-beta-D-ribosyl)imidazole-4-carboxamide) and fumarate, and of adenylosuccinate (ADS or N(6)-(1,2-dicarboxyethyl)-AMP) to adenosine monophosphate (AMP) and fumarate.
